Methylphenidate
Danio rerio, Comparative Toxicogenomics Database, MeSH D008774

Methylphenidate results in decreased activity of protein:
- slc6a3 (PMID 25912032)

Interactions in context:
- Methylphenidate inhibits the reaction [perfluorooctane sulfonic acid results in decreased expression of DRD4B mRNA] (PMID 37952603)
- Methylphenidate inhibits the reaction [perfluorooctane sulfonic acid results in decreased expression of SLC6A3 mRNA] (PMID 37952603)
- Methylphenidate inhibits the reaction [perfluorooctane sulfonic acid results in decreased expression of TH mRNA] (PMID 37952603)

Effects on cell and tissue processes:
- Methylphenidate inhibits the reaction [perfluorooctane sulfonic acid results in decreased dopaminergic neuron differentiation], in Brain (PMID 37952603)
- Methylphenidate inhibits the reaction [perfluorooctane sulfonic acid results in decreased dopamine secretion], in Brain (PMID 37952603)
- [Methylphenidate co-treated with perfluorooctane sulfonic acid] results in increased locomotion involved in locomotory behavior (PMID 37952603)
- Methylphenidate inhibits the reaction [decamethrin results in increased swimming behavior], in Embryo, Nonmammalian (PMID 25912032)
- Methylphenidate results in increased swimming behavior, in Embryo, Nonmammalian (PMID 25912032)
